stfR-tfaR
Escherichia coli K-12 MG1655, RegulonDB 14.5

Location: 1429049-1432986, forward strand
Promoter sequences: the transcription start is the capital letter

Genes in order:
1. stfR (b1372): Rac prophage; putative prophage side tail fiber protein StfR
2. tfaR (b1373): Rac prophage; putative tail fiber assembly protein TfaR

Transcription units:
- stfR, tfaR. Weak evidence.
